EC 3.4.23.40: phytepsin

Class: Hydrolases (EC 3.-.-.-) > Acting on peptide bonds (peptidases) (EC 3.4.-.-) > Aspartic endopeptidases (EC 3.4.23.-)
Reaction catalysed:
- Prefers hydrophobic residues Phe, Val, Ile, Leu, and Ala at P1 and P1', but also cleaves -Phe-|-Asp- and -Asp-|-Asp- bonds in 2S albumin from plant seeds
Comments:
- Known particularly fron barley grain, but present in other plants also.
- Belongs to peptidase family A1.

Swiss-Prot proteins (1 in 1 organisms):
- Hordeum vulgare (Barley): P42210
